Pathway figure: Txnip expression promotes JNK-mediated neuronal death in response to reactive oxygen species
Paper: Txnip expression promotes JNK-mediated neuronal death in response to reactive oxygen species. Brenda García-Hernández, et al. Front Mol Neurosci. 2023;16:1210962. PMC10397383, F9

Caption: Schematic representation of the effect of low potassium and staurosporine on the Txnip expression and the progression of death. Low potassium and staurosporine share a common pathway to induce apoptotic death. The pathway is characterized by an early ROS production, which induces Akt inactivation by oxidation. This condition induces a reduction in the phosphorylation of FOXO3, which leads to its translocation to the nucleus, where it interacts directly with the Txnip promoter, probably inducing the expression of Txnip. The TXNIP produced may play a key role in the progression of death by activating the signalosome, which induces the activation of the JNK/p38 pathway and ultimately leads to cell death. Bio render program was used for the schema.
